Reaction: 2-Aminobenzoyl-EIKQP-3-nitrotyrosine + H2O <-> 2-Aminobenzoyl-EIK + QP-3-nitrotyrosine (SABIO-RK)

Streptococcus pyogenes: streptopain (EC 3.4.22.10), speB (P0C0J0). Source: Substrate specificity of the streptococcal cysteine protease (PMID 11553627).
  - H2O + 2-Aminobenzoyl-EIKQP-3-nitrotyrosine => 2-Aminobenzoyl-EIK + QP-3-nitrotyrosine
  values for wildtype, pH 7.0: kcat/Km(2-Aminobenzoyl-EIKQP-3-nitrotyrosine) 1.1e+05 M^-1 s^-1